Organism: Corynebacterium kroppenstedtii DSM 44385
Source: RegPrecise 3
Regulator type: Transcription factor
Regulation mode: repressor, activator
Size: 7 genes in 5 operons
Method: comparative genomics reconstruction; positions are relative to the first gene's start codon

Regulated operons:
- cbrA. Site: AACGCCTAGGCTAACCTAA at -23 (score 4.8). Genes: cbrA (ckrop_0465): Fe-siderophores ABC transporter, periplasmic protein.
- jk1815. Site: TACGGTTAGCCTACCTTTT at -57 (score 4.6). Genes: jk1815 (ckrop_1822): Conserved hypothetical protein.
- fhuB-fhuC-fhuA. Site: TAAGCTAGGGCTAAGCTAT at -130 (score 4.4). Genes: fhuB (ckrop_0468): Fe-siderophores ABC transporter, permease protein 2; fhuC (ckrop_0467): Fe-siderophores ABC transporter, permease protein 1; fhuA (ckrop_0466): Fe-siderophores ABC transporter, ATP-binding protein.
- cauri_0716. Site: TTAGGCTAGCCATACTGAA at -129 (score 4.5). Genes: cauri_0716 (ckrop_1813): Ferrichrome ABC transporter, substrate-binding protein.
- fecS. Site: CACTGTAAGGCTTAGCTAA at -126 (score 4.1). Genes: fecS (ckrop_1798): Predicted iron-siderophore ABC transporter, substrate-binding protein.

Regulon: DtxR regulon
Biological process: Iron homeostasis
Effector: Iron ion, (Fe2+)
Regulator family: DtxR
Regulator locus tag: ckrop_1068
Regulog: DtxR - Corynebacteriaceae
